A lipid-related gene of Arabidopsis thaliana (LIPID MAPS Proteome Database).

EC Number: 2.4.1.46
Summary: MGD3 is the major enzyme for galactolipid metabolism during phosphate starvation. Does not contribute to galactolipid synthesis under P1-sufficient conditions.
Biophysicochemical Properties: pH dependence: Optimum pH is 7.0.;
Catalytic Activity: UDP-alpha-D-galactose + 1,2-diacyl-sn-glycerol = UDP + 3-beta-D-galactosyl-1,2-diacyl-sn-glycerol.
Function: Involved in the synthesis of the major structural component of photosynthetic membranes and in the chloroplast envelope biogenesis. Can use both prokaryotic (18:1/16:0) or eukaryotic (18:2/18:2) 1,2-diacylglycerol species, but operates with some preference for the eukaryotic one. {ECO:0000269 PubMed:11553816}.
Induction: Induced by phosphate deprivation. {ECO:0000269 PubMed:11553816, ECO:0000269 PubMed:14730084, ECO:0000269 PubMed:16762032}.
Similarity: Belongs to the glycosyltransferase 28 family. {ECO:0000305}.
Subcellular Location: Plastid, chloroplast outer membrane {ECO:0000305 PubMed:11553816}.
Tissue Specificity: Expressed mainly in roots. Detected in flowers, leaves, stems, siliques and pollen tubes. {ECO:0000269 PubMed:11553816, ECO:0000269 PubMed:14730084}.
KEGG pathways: Glycerolipid metabolism; Metabolic pathways
BioCyc pathways: glycolipid biosynthesis
GO function: 1,2-diacylglycerol 3-beta-galactosyltransferase activity (IEA); carbohydrate binding (IEA)
GO process: cellular response to phosphate starvation (IGI); fatty acid metabolic process (IMP); galactolipid metabolic process (IMP); glycolipid biosynthetic process (IEA); lipid glycosylation (IEA)
GO component: chloroplast (IEA); plastid outer membrane (IEA)
Domains: Diacylglycerol glucosyltransferase, N-terminal; Glycosyl transferase, family 28, C-terminal

The entry described above is MGDC, Monogalactosyldiacylglycerol synthase 3 (Arabidopsis thaliana).